Caption: Biosynthetic pathway for PGE2. Arachidonic acid is converted into prostaglandin H2 by COX-1 and COX-2 enzymes. Prostaglandin H2 is subsequently converted into PGE2 by mPGES-1, mPGES-2, and cytosolic prostaglandin E synthase (cPGES) enzymes. COX-2 and mPGES-1 are the enzymes that contribute to the bulk of PGE2 biosynthesis during inflammation.
Paper: Fatty acid–binding protein 5 controls microsomal prostaglandin E synthase 1 (mPGES-1) induction during inflammation. Diane Bogdan, et al. J Biol Chem. 2018 Apr 6;293(14):5295-5306. PMC5892576, F1
Pathway figure: Biosynthetic pathway for PGE2
